Long (lncRNA) and short (miRNA) of it: TGFBeta-mediated Control of RNA-binding Proteins and non-coding RNAs
The long (lncRNA) and short (miRNA) of it: TGFβ-mediated Control of RNA-binding Proteins and non-coding RNAs. Harinarayan Janakiraman, et al. Mol Cancer Res. 2018 Apr;16(4):567-579. PMC6309266, F3

TGF-β upregulated miR-21 inhibits cancer cell apoptosis via posttranscriptional repression of proteins such as MSH2 and PDCD4, which are known to induce apoptosis, whereas miR-494 upregulated by TGF-β promotes proliferation of cancer cells. TGF-β downregulated miR-34a also promotes cancer cell proliferation. TGF-β upregulated lincRNAs have been shown to play opposing roles in cancer cell apoptosis. For example, linc-ROR promotes apoptosis whereas lincRNA-Smad7 inhibits apoptosis of cancer cells. LincRNA-HOX-D AS1 upregulated by TGF-β activated PI3/Akt promotes angiogenesis. miRNAs are denoted by blue ovals, black arrow and lines denote miRNA-mediated regulations of target genes, and lincRNAs are denoted by red rectangles, and red arrows and lines denote lincRNA-mediated control of the EMT process. Transcription factors are denoted by yellow rounded rectangles and canonical TGF-β pathway members such as Smads and non-canonical TGF-β members such as PI3/Akt, JNK and ERK1/2 are denoted by light blue or yellow rectangles and light green respectively.

Possible Homo sapiens genes, matched automatically to the figure's text: TGFB1, TGFB2, SMAD2, TGFBR1, SMAD3, SMAD4, LINC-ROR, SMAD7, MSH2, PDCD4
Possible Mus musculus genes, matched automatically to the figure's text: Tgfb1, Tgfb2, Smad2, Tgfbr1, Tgfbr2, Smad3, Smad4, Hoxd, Smad7, Msh2, Pdcd4
